Alternative signaling: cardiomyocyte B1-adrenergic receptors signal through EGFRs
Alternative signaling: cardiomyocyte β1-adrenergic receptors signal through EGFRs             . Stefan Engelhardt. J Clin Invest. 2007 Sep 4;117(9):2396-2398. PMC1952644, F1

Classical ligand-activated βARs enhance cardiac contractility by coupling to Gs, formation of cAMP by adenylyl cyclase (AC), and PKA-dependent phosphorylation of various target proteins (e.g., ryanodine receptor [RyR]; phospholamban [PLN], troponin I [TnI], and the L-type Ca2+ channel [LTCC]). Chronic β1AR stimulation is detrimental and induces cardiomyocyte hypertrophy and apoptosis. In this issue of the JCI, Noma et al. () have delineated a novel signaling pathway leading to GRK- and β-arrestin–dependent Src-kinase (SRC) and MMP activation. MMP activation in turn sheds HB-EGF from the cell surface, and this serves as a ligand for cardiomyocyte EGFRs, which mediate ERK/MAPK activation. This pathway protects from β1AR-induced cardiomyocyte apoptosis but has been associated with cardiac hypertrophy.

Text mining of the figure suggests these Homo sapiens genes: EGFR, HBEGF, SRC, GRK5, GRK6, PLN
